A human signalling or metabolic network element (an asterisk marks a variant)

## Definition
KNG1 -- Kallikrein -> Bradykinin -> BDKRB

## Steps
1. KNG1 is converted or moved to Bradykinin by Kallikrein (Plasma kallikrein).
2. Bradykinin activates BDKRB (BDKRB1, BDKRB2).

## Metabolites
* Plasma kallikrein (C01715)
* Bradykinin (C00306)

## Genes
* KNG1; kininogen 1 (GeneID 3827)
* BDKRB1; bradykinin receptor B1 (GeneID 623)
* BDKRB2; bradykinin receptor B2 (GeneID 624)

Name of this network: Kallikrein-kinin system, HMWK to bradykinin
KEGG network element N01517, Homo sapiens
Type: Reference

## Network maps
* Coagulation cascade (nt06514)

## Pathways
* Complement and coagulation cascades (hsa04610)

## References
* Moreau ME et al. The kallikrein-kinin system: current and future pharmacological targets. J Pharmacol Sci 99:6-38 (2005) doi:10.1254/jphs.srj05001x
* Albert-Weissenberger C et al. Role of the kallikrein-kinin system in traumatic brain injury. Front Cell Neurosci 8:345 (2014) doi:10.3389/fncel.2014.00345
